Organism: Mycoplasmopsis agalactiae (strain NCTC 10123 / CIP 59.7 / PG2) (Mycoplasma agalactiae)

Sub-pathway: L-seryl-tRNA(Sec) from L-serine and tRNA(Sec)
Step 1 of 1: Serine--tRNA ligase, gene serS (MAG0560), UniProt A5IXJ4, EC 6.1.1.11
  tRNA(Ser) + L-serine + ATP = L-seryl-tRNA(Ser) + AMP + diphosphate + H(+) [RHEA:12292]
  tRNA(Sec) + L-serine + ATP = L-seryl-tRNA(Sec) + AMP + diphosphate + H(+) [RHEA:42580]
  Location: Cytoplasm
  Function: Catalyzes the attachment of serine to tRNA(Ser). Is also able to aminoacylate tRNA(Sec) with serine, to form the misacylated tRNA L-seryl-tRNA(Sec), which will be further converted into selenocysteinyl-tRNA(Sec).
  Evidence for the pathway: by sequence model

Pathway: selenocysteinyl-tRNA(Sec) biosynthesis (aminoacyl-trna biosynthesis) in Mycoplasmopsis agalactiae (strain NCTC 10123 / CIP 59.7 / PG2) (Mycoplasma agalactiae).
